Organism: Homo sapiens
Source: CORUM
Cell line: HUVEC cells
Purification: coimmunoprecipitation
Reference: PMID 26607202

Subunits (4):
- CLDN1 (claudin 1): Claudin-1
- ESAM (endothelial cell adhesion molecule): Endothelial cell-selective adhesion molecule
- PECAM1 (platelet and endothelial cell adhesion molecule 1): Platelet endothelial cell adhesion molecule
- OCLN (occludin): Occludin

Complex: CLDN1-ESAM-OCLN-PECAM1 complex
Functions: cell-cell junction assembly; establishment of endothelial barrier
